12,13-epoxy-9,10-trichoene-2-ol (cpd32115) in ModelSEED biochemistry

formula C15H24O2, charge 0, mass 236.353; SMILES CC1=CC[C@@](C)([C@@]2(C)CC(O)CC23CO3)CC1; InChIKey OUMLCLRVFWXQRX-PIOWNMBXSA-N

MetaCyc CPD-18382

Formed in:
- O2 + Reduced flavin + 2-hydroxy trichodiene <=> H2O + H+ + Flavin + 12,13-epoxy-9,10-trichoene-2-ol (rxn48495)
Consumed in:
- O2 + Reduced flavin + 12,13-epoxy-9,10-trichoene-2-ol <=> H2O + H+ + Flavin + isotrichodiol (rxn41706, EC 1.14.4.-)